Organism: Mus musculus (Mouse)

Sub-pathway: 5-phospho-alpha-D-ribose 1-diphosphate from D-ribose 5-phosphate (route I)
Step 1 of 1: Ribose-phosphate pyrophosphokinase 1, gene Prps1, UniProt Q9D7G0, EC 2.7.6.1
  D-ribose 5-phosphate + ATP => 5-phospho-alpha-D-ribose 1-diphosphate + AMP + H(+) [RHEA:15609]
  Cofactors: Mg(2+)
  Regulation: Activated by magnesium and inorganic phosphate.
  Function: Catalyzes the synthesis of phosphoribosylpyrophosphate (PRPP) that is essential for nucleotide synthesis.
  Evidence for the pathway: by similarity
Step 1 of 1: Ribose-phosphate pyrophosphokinase 2, gene Prps2, UniProt Q9CS42, EC 2.7.6.1
  D-ribose 5-phosphate + ATP => 5-phospho-alpha-D-ribose 1-diphosphate + AMP + H(+) [RHEA:15609]
  Cofactors: Mg(2+)
  Regulation: Activated by magnesium. Activated by inorganic phosphate (Pi) that binds D-ribose 5-phosphate binding site. Inhibited by GDP. Feedback inhibition by purine nucleotides is less sensitive than inhibition by 2,3-diphosphoglycerate. ADP can regulate enzyme activity through competitive inhibition and allosteric inhibition by affecting the conformation of regulatory flexible (RF) loop. The ADP of allosteric site can interact with RF loop, leading to the regulation of ATP conformation in active site. Competitive inhibition of ADP by binding to the ATP active site in the hexamer where also binds magnesium. Thermal inactivation at 55 degrees Celsius.
  Function: Catalyzes the transfer of the pyrophosphoryl group from ATP to the 1-hydroxyl of ribose-5-phosphate to form 5-phospho-ribosyl-1-pyrophosphate (PRPP), a key intermediate in the biosynthesis of several metabolites including nucleotides, dinucleotides and some amino acids. Involved in the production of newly synthesized ATP/GTP through the purine biosynthesis pathway.
  Evidence for the pathway: by similarity

Pathway: 5-phospho-alpha-D-ribose 1-diphosphate biosynthesis (metabolic intermediate biosynthesis) in Mus musculus (Mouse).
